SynGO synapse annotation of Hspa8
Organism: Mus musculus
Type: Gene Ontology causal activity model
Rationale: Fig.2: "Gephyrin and Hsc70 colocalize at inhibitory synapses of spinal cord neurons from homozygous gephyrin-mRFP knock-in mice" - "Hsc70-IR was detected at synapses which could be either symmetric with flat vesicles (Fig. 2A4,5) or asymmetric with round vesicles (Fig. 2A6), likely corresponding to inhibitory and excitatory connections (Peters and Palay, 1996). More precisely, 14% of all synapses (n = 99) were labeled and, among the inhibitory ones (n = 71), 17% contained Hsc70-IR.". Experimental description: - "Adult homozygous knock-in mice were deeply anesthetized..."

Annotated activities:
1. activity of Hspa8 [electron microscopy, immunodetection assay: PMID 21209184]
   occurs in: postsynaptic specialization membrane (part of glutamatergic synapse (part of spinal cord)) [PMID 21209184]

2. activity of Hspa8 [electron microscopy, immunodetection assay: PMID 21209184]
   occurs in: postsynaptic specialization membrane (part of glycinergic synapse (part of spinal cord)) [PMID 21209184]

Gene products: Hspa8